Interferon and interferon-stimulated genes in HBV treatment
Interferon and interferon-stimulated genes in HBV treatment. Qirong Li, et al. Front Immunol. 2022;13:1034968. PMC9751411, F2

The major signaling pathway through which IFN produces its inhibitory effect on HBV.

Candidate Homo sapiens genes, from OCR of the figure and alias matching: IFNAR1, IFNAR2, STAT1, STAT2, IRF9, CD4
